Candidate Homo sapiens genes, from OCR of the figure and alias matching: IL1B, TNF, MYD88, NOD2, NLRP3, GSDMD, NEK7

Caption: The NOD-like receptor family, pyrin domain containing 3 (NLRP3) inflammasome pathway and its inhibitors. ASC, apoptosis-associated speck-like protein containing a caspase recruitment domain; GSDMD, gasdermin D; IL, interleukin; LPS, lipopolysaccharide; MDP, muramyl dipeptide; NOD2, nucleotide-binding oligomerization domain 2; ROS, reactive oxygen species; TLR, Toll-like receptor; TNF, tumour necrosis factor
Paper: Two inflammasomes as tumour markers for nonmelanocytic skin cancer: new hopes for early detection and targeted therapy. Azadeh Khayyat, et al. Skin Health Dis. 2026 Jun;6(3). PMC13220017, F3
Pathway figure: NOD-like receptor family, pyrin domain containing 3 (NLRP3) inflammasome pathway and its inhibitors
